Curated chemical-gene interactions, Comparative Toxicogenomics Database
Organism: Homo sapiens

The compound results in decreased activity of protein:
- ABCB1 (PMID 11231118)
- ACHE (PMID 33844597)
- KCNH2 (PMID 28551711)

The compound results in decreased expression of mRNA:
- COL1A1, COL3A1, COL6A1 (PMID 8919039)

The compound binds to protein:
- HRH1 (PMID 2540229)

Interactions in context:
- the compound inhibits the reaction [ABCB1 protein results in increased transport of Daunorubicin] (PMID 11231118)
- the compound inhibits the reaction [ABCB1 protein results in increased transport of Digoxin] (PMID 11231118)
- the compound inhibits the reaction [SLC22A2 protein results in increased uptake of 4-(4-dimethylaminostyryl)-1-methylpyridinium] (PMID 21599003)

Effects on cell and tissue processes:
- the compound results in decreased cell chemotaxis, in Eosinophils (PMID 9736443)
- Calcium inhibits the reaction [the compound results in decreased cell chemotaxis], in Eosinophils (PMID 9736443)
- the compound results in decreased cell population proliferation, in Skin, Fibroblasts (PMID 8919039)
- the compound inhibits the reaction [Calcimycin results in increased histamine secretion mediated by immunoglobulin], in Lung (PMID 2476920)
- the compound results in decreased histamine secretion mediated by immunoglobulin, in Basophils (PMID 2469707)

Compound: azelastine (MeSH C020976)
